ABC-family protein mediated transport

Organism: Homo sapiens
Source: Reactome R-HSA-382556; GO: transmembrane transport (GO:0055085)

The ATP-binding cassette (ABC) superfamily of active transporters involves a large number of functionally diverse transmembrane proteins. They transport a variety of compounds through membranes against steep concentration gradients at the cost of ATP hydrolysis. These substrates include amino acids, lipids, inorganic ions, peptides, saccharides, peptides for antigen presentation, metals, drugs, and proteins. The ABC transporters not only move a variety of substrates into and out of the cell, but are also involved in intracellular compartmental transport. Energy derived from the hydrolysis of ATP is used to transport the substrate across the membrane against a concentration gradient. Human genome contains 48 ABC genes; 16 of these have a known function and 14 are associated with a defined human disease (Dean et al. 2001, Borst and Elferink 2002, Rees et al. 2009).
PMID: 11435397, 19234479, 15209530, 12045106

Part of: Transport of small molecules
Sub-pathways:
- ABC transporters in lipid homeostasis
- Mitochondrial ABC transporters

Steps, following the curated links (steps without a link are placed after those that make their inputs):

Step 1: RNF5 and RNF185 ubiquitinate misfolded CFTR
Inputs: misfolded CFTR:ERAD complex [endoplasmic reticulum membrane] + ubiquitin [cytosol]
Outputs: Ub-misfolded nascent CFTR:ERAD complex [endoplasmic reticulum membrane]
Enzyme or catalyst: misfolded CFTR:ERAD complex [endoplasmic reticulum membrane], ubiquitin protein ligase activity (active unit: RNF5,RNF185) (EC 2.3.2.-)
RNF5 and RNF185 ubiquitinate misfolded CFTR as part of the retrotranslocon that targets the receptor for degradation through the ERAD pathway. Both depletion of the E3 ligases by siRNA and expression of a catalytically inactive form of the enzyme strongly inhibits CFTR degradation (El Khouri et al, 2013; Younger et al, 2006).
Where:
  misfolded CFTR:ERAD complex = complex of misfolded CFTR, ERAD complex
  ERAD complex = complex of VCP hexamer, SEL1L, RNF5,RNF185, ERLIN1:ERLIN2, OS9/ERLEC1, DERL oligomer
  VCP hexamer = complex of 6 VCP
  RNF5,RNF185 = any of RNF185, RNF5
  ERLIN1:ERLIN2 = complex of ERLIN2, ERLIN1
  OS9/ERLEC1 = any of ERLEC1, OS9
  DERL oligomer = complex of 3 DERLs
  DERLs = any of DERL1, DERL2, DERL3
  ubiquitin = any of RPS27A(1-76), UBA52(1-76), UBB(1-76), UBB(77-152), UBB(153-228), UBC(1-76), UBC(77-152), UBC(153-228), UBC(229-304), UBC(305-380), UBC(381-456), UBC(457-532), UBC(533-608), UBC(609-684)
  Ub-misfolded nascent CFTR:ERAD complex = complex of ERAD complex, Ub-misfolded nascent CFTR
  Ub-misfolded nascent CFTR = complex of misfolded CFTR, ubiquitin
PMID: 24019521, 16901789
Leads to: step 2

Step 2: VCP-catalyzed ATP hydrolysis promotes the translocation of misfolded CFTR into the cytosol
Inputs: 6 H2O [cytosol] + 6 ATP [cytosol] + Ub-misfolded nascent CFTR:ERAD complex [endoplasmic reticulum membrane]
Outputs: 6 ADP [cytosol] + 6 Pi [cytosol] + ERAD complex [endoplasmic reticulum membrane] + Ub-misfolded nascent CFTR [cytosol]
Retrotranslocation of the misfolded CFTR likely depends on the ERAD ATPase VCP (reviewed in Vembar and Brodsky, 2008; Pranke and Sermet-Gaudelus, 2014).
PMID: 24685677, 19002207
Leads to: step 4

Step 3: CFTR binds components of the ERAD machinery for ubiquitination and degradation
Inputs: misfolded CFTR + ERAD complex
Outputs: misfolded CFTR:ERAD complex
Takes place in: endoplasmic reticulum membrane
Up to two thirds of wild-type CFTR is targeted for co-translational degradation by the ERAD pathway due to inefficient folding (Jensen et al, 1995; Ward et al, 1994; Ward et al, 1995; Gelman et al, 2002; Lukacs et al, 1994). Misfolded CFTR is ubiquitinated in the ER by E3 ligases RNF5 and RNF185, likely as part of a mulitprotein retrotranslocation complex containing the hexameric ATPase VCP and various scaffolding and structural proteins (reviewed in Vembar and Brodsky, 2008). Consistent with this, RNF185 interacts directly both with CFTR and with other components of the ERAD machinery, including E2 proteins, ERLIN and DERLIN proteins (Younger et al, 2006; El Khouri et al, 2013).
PMID: 7529176, 19002207, 24019521, 11812794, 7553863, 1998343, 7553864, 16901789, 7523390

Step 4: misfolded CFTR is degraded by the 26S proteasome
Inputs: Ub-misfolded nascent CFTR
Outputs: ubiquitin
Takes place in: cytosol
Enzyme or catalyst: 26S proteasome, endopeptidase activity
After VCP-mediated translocation to the cytosol, misfolded CFTR is degraded by the 26S proteasome (El Khouri et al, 2013).
Where:
  26S proteasome = complex of 20S CP, 19S regulatory particle
  20S CP = complex of 2 20S CP inner ring, 2 20S CP outer ring
  20S CP inner ring = complex of PSMB3, PSMB7, PSMB5, PSMB6, PSMB4, PSMB2, PSMB1
  20S CP outer ring = complex of PSMA6, PSMA3, PSMA7, PSMA1, PSMA5, PSMA2, PSMA4
  19S regulatory particle = complex of 19S RP lid, 19S RP base
  19S RP lid = complex of PSMD8, LP2
  LP2 = complex of 19S RP Lid Module 1, 19S RP LP3
  19S RP Lid Module 1 = complex of PSMD11, RPN8:RPN5:RPN9:RPN11
  RPN8:RPN5:RPN9:RPN11 = complex of PSMD14, PSMD7, PSMD12, PSMD13
  19S RP LP3 = complex of PSMD6, PSMD3, SEM1
  19S RP base = complex of ADRM1, PSMD1, RPT5:RPT4, PSMC2:PSMC1:PSMD2, RPT3:RPT6
  RPT5:RPT4 = complex of PSMC6, PSMC3
  PSMC2:PSMC1:PSMD2 = complex of RPT1:RPT2, PSMD2
  RPT1:RPT2 = complex of PSMC1, PSMC2
  RPT3:RPT6 = complex of PSMC5, PSMC4
PMID: 24019521

Step 5: CFTR transits to the plasma membrane
Inputs: CFTR [endoplasmic reticulum membrane]
Outputs: CFTR [plasma membrane]
The cystic fibrosis transmembrane conductance regulator (CFTR) is a cAMP-regulated chloride ion channel that undergoes multiple folding processes and post-translational modifications during its biosynthesis. 60-80% of CFTR protein encoded by the wild-type (WT) gene is successfully modified and transits the secretory system to the plasma membrane. The remaining misfolded protein is targeted for degradation by the ER, lysosomes or autophagy (reviewed in Pranke and Sermet-Gaudelus, 2014)
PMID: 24685677
Leads to: step 6, step 7

Step 6: HCO3- transport through ion channel
Inputs: HCO3- [cytosol] + H2O [cytosol] + ATP [cytosol]
Outputs: ADP [cytosol] + HCO3- [extracellular region] + Pi [cytosol]
Enzyme or catalyst: CFTR [plasma membrane], chloride channel regulator activity
Regulation of epithelial chloride flux, which is defective in patients with cystic fibrosis, may be mediated by phosphorylation of the cystic fibrosis transmembrane conductance regulator (CFTR) by cyclic AMP-dependent protein kinase (PKA) or protein kinase C (PKC). CFTR regulates both HCO(3)(-) secretion and HCO(3)(-) salvage in secretory epithelia.
Where:
  HCO3- = hydrogencarbonate
PMID: 1377674, 12403779, 11562789

Step 7: CFTR transports Cl- from cytosol to extracellular region
Inputs: Cl- [cytosol] + H2O [cytosol] + ATP [cytosol]
Outputs: ADP [cytosol] + Cl- [extracellular region] + Pi [cytosol]
Enzyme or catalyst: CFTR [plasma membrane], chloride transmembrane transporter activity
Cystic fibrosis transmembrane conductance regulator (CFTR) is a low conductance chloride-selective channel that mediates the transport of chloride ions in human airway epithelial cells which plays a key role in maintaining homoeostasis of epithelial secretions in the lungs. Defects in CFTR can cause cystic fibrosis (CF; MIM:602421), a common generalised disorder in Caucasians affecting the exocrine glands. CF results in an ionic imbalance that impairs clearance of secretions, not only in the lung, but also in the pancreas, gastrointestinal tract and liver (Riordan et al. 1999, Ousingsawat et al. 2011).
PMID: 2475911, 22178883

Step 8: ABCA8,B1,B5 transport xenobiotics from cytosol to extracellular region
Inputs: xenobiotics (ABCB1) [cytosol] + H2O [cytosol] + ATP [cytosol]
Outputs: ADP [cytosol] + Pi [cytosol] + xenobiotics (ABCB1) [extracellular region]
Enzyme or catalyst: ABCA8/B1/B5 [plasma membrane], ATPase-coupled transmembrane transporter activity (EC 7.2.2)
Some members of the ABC transporter superfamily are able to mediate the efflux of a broad range of cytotoxic drugs from cells, leading to the name multidrug resistance (MDR) proteins (Seeger and van Veen 2009). The ABCB1 (P-glycoprotein 1[PGP], multidrug resistance protein 1 [MRP1]) is the most characterised MDR (Shen et al. 1986, Gottesman & Pastan 1988). ABCB5 (Frank et al. 2005) and ABCA8 (Tsuruoka et al. 2002) are newer members of MDRs.
The ABCB1 (also known as MDR1, P-glycoprotein, or PGP) is the best characterized xenobiotic transporter of the ABC transporter family (Shen et al. 1986, Gottesman and Pastan 1988). The ABCB1 gene maps to the chromosomal band 7q21, which is frequently gained or amplified in cancer (Genovese et al. 2017). Transcription of ABCB1 is negatively regulated by TP53 (p53) and positively regulated by CEBPB (C/EBPbeta), JUN (AP-1), NFYB (NF-Y) and YBX1 (YB-1) (Chen and Sikic 2012). ABCB1 is a 12-pass transmembrane protein with two ATP-binding domains (Chen et al. 1986, Gottesman et al. 2002).The question of how many molecules of ATP are hydrolyzed for the full conformational change cycle and export of xenobiotic substrates out of the cell is not settled. The best biochemical evidence is for one molecule of ATP (Shapiro and Ling, 1998; with a review of methods). Structural studies point to the binding of two molecules but do not allow statements about ATP hydrolysis stoichiometry (reviewed in Jones and George, 2020).
Many anti-cancer drugs and anti-inflammatory drugs, as well as some antibiotics, are exported from the cell by ABCB1 (reviewed by Ambudkar et al. 1999, Gottesman et al. 2002).
Anti-cancer drugs that are substrates of ABCB1 include:
actinomycin D (Horio et al. 1989, Ambudkar et al. 1992, Hill et al. 2013);
bisantrene (Zhang et al. 1994, Aksentijevich et al. 1996);
daunorubicin (Horio et al. 1989, Ambudkar et al. 1992);
docetaxel (Shirakawa et al. 1999);
doxorubicin (Ueda et al. 1987, Ambudkar et al. 1992);
etoposide (Pastan et al. 1988, Lincke et al. 1990, Klamt et al. 2008);
imatinib (Dai et al. 2003);
irinotecan (Paule et al. 2010, Tagen et al. 2010);
melphalan (Kühne et al. 2009);
paclitaxel (Jang et al. 2001);
temozolomide (Munoz et al. 2015);
teniposide (Boiocchi et al. 1992);
vinblastine (Ueda et al. 1987, Ambudkar et al. 1992);
vincristine (Horio et al. 1989).
Anti-inflammatory drugs that are substrates of ABCB1 include:
budenoside (Dilger et al. 2004);
colchicine (Ueda et al. 1987);
dexamethasone (Gruol et al. 1999, Yates et al. 2003);
methylprednisolone (Yates et al. 2003, Cuppen et al. 2017);
prednisolone (PREDL) (Karssen et al. 2002, Yates et al. 2003);
prednisone (PREDN) (Dilger et al. 2004).
The presence of 11-, 17-, and 21-hydroxyl groups appears to be a critical determinant for transport efficiency of steroids by the efflux pump ABCB1 (MDR1). Prednisone contains the 17-, and prednisolone both the 17- and 21-hydroxy groups, and both molecules are effectively exported out of cells expressing ABCB1, with reduced intracellular accumulation and toxicity (Yates et al, 2003).
Antibiotics that are substrates of ABCB1 include:
gramicidin D (Lincke et al. 1990, Mechetner and Roninson 1992);
azithromycin (Munić et al. 2010);
erythromycin (Dey et al. 2004, Munić et al. 2010).
Where:
  xenobiotics (ABCB1) = any of actinomycin D, azithromycin, bisantrene, budesonide, colchicine, daunorubicin, DEXA, docetaxel, doxorubicin, erythromycin, etoposide, gramicidin D, imatinib, irinotecan, melphalan, methylprednisolone, paclitaxel, PREDL, prednisone, ramipril, ramiprilat, temozolomide, teniposide, vinblastine, vincristine
  actinomycin D = Dactinomycin [PubChem Compound:457193]
  azithromycin = azithromycin [Guide to Pharmacology:6510]
  bisantrene = bisantrene [PubChem Compound:5351322]
  budesonide = budesonide [Guide to Pharmacology:7434]
  colchicine = colchicine [Guide to Pharmacology:2367]
  daunorubicin = daunorubicin [Guide to Pharmacology:7063]
  DEXA = dexamethasone [Guide to Pharmacology:2768]
  docetaxel = docetaxel [Guide to Pharmacology:6809]
  doxorubicin = doxorubicin [Guide to Pharmacology:7069]
  erythromycin = erythromycin [Guide to Pharmacology:1456]
  etoposide = etoposide [Guide to Pharmacology:6815]
  gramicidin D = gramicidin D [PubChem Compound:45267103]
  imatinib = imatinib [Guide to Pharmacology:5687]
  irinotecan = irinotecan [Guide to Pharmacology:6823]
  melphalan = melphalan [Guide to Pharmacology:7620]
  methylprednisolone = methylprednisolone [Guide to Pharmacology:7088]
  paclitaxel = paclitaxel [Guide to Pharmacology:2770]
  PREDL = prednisolone [Guide to Pharmacology:2866]
  prednisone = prednisone [Guide to Pharmacology:7096]
  ramipril = ramipril [Guide to Pharmacology:6339]
  ramiprilat = ramiprilat [Guide to Pharmacology:6344]
  temozolomide = temozolomide [Guide to Pharmacology:7301]
  teniposide = teniposide [Guide to Pharmacology:6843]
  vinblastine = vinblastine [Guide to Pharmacology:6851]
  vincristine = vincristine [Guide to Pharmacology:6785]
  ABCA8/B1/B5 = any of ABCA8, ABCB1, ABCB5
PMID: 2898143, 12604685, 20621639, 19135557, 1356264, 26208431, 11504826, 1352877, 15472518, 9652413, 23063411, 3457471, 15899824, 15175422, 9816258, 18282684, 2570070, 7865904, 10665657, 10484077, 2900833, 20583968, 12379217, 19447222, 14661924, 28132103, 12379510, 3472246, 32981041, 1968359, 1359686, 19862647

Step 9: KCNJ11:ABCC9 transports K+ from extracellular region to cytosol
Inputs: K+ [extracellular region]
Outputs: K+ [cytosol]
Enzyme or catalyst: KCNJ11:ABCC9 [plasma membrane], inward rectifier potassium channel activity
Activated by: KCNJ11:ABCC9:nicorandil [plasma membrane] (active unit: nicorandil)
ATP-sensitive inward rectifier potassium channel 11 (KCNJ11) is an inward rectifier potassium channel, favouring potassium flow into the cell rather than out of it. KCNJ11 can complex with ATP-binding cassette sub-family member 9 (ABCC9) to form cardiac and smooth muscle-type K+(ATP) channels. KCNJ11 forms the channel pore while ABCC9 is required for activation and regulation (Babenko et al. 1998, Tammaro & Ashcroft 2007).
Where:
  KCNJ11:ABCC9 = complex of KCNJ11, ABCC9
  KCNJ11:ABCC9:nicorandil = complex of nicorandil, KCNJ11:ABCC9
  nicorandil = nicorandil [Guide to Pharmacology:2411]
PMID: 9831708, 17855752

Step 10: The ABCC family mediates organic anion transport
Inputs: organic anion [cytosol] + H2O [cytosol] + ATP [cytosol]
Outputs: ADP [cytosol] + organic anion [extracellular region] + Pi [cytosol]
Enzyme or catalyst: ABCCs [plasma membrane], ATPase-coupled transmembrane transporter activity (EC 7.2.2)
The multidrug resistance associated protein (MRPs) subfamily of the ABC transporter family can transport a wide and diverse range of organic anions that can be endogenous compounds and xenobiotics and their metabolites. All human MRPs (except MRP9) can mediate these transport reactions (Deeley et al. 2006). Separately, specific reactions have also been annotated to describe the roles of ABCC4 in platelet dense granule assembly, of ABCC1 in LTC4 export (an aspect of leukotriene synthesis), and of ABCC3 in bile salt efflux.
Where:
  ABCCs = any of ABCC1, ABCC2, ABCC3, ABCC4, ABCC5, ABCC6, CFTR, ABCC9, ABCC10, ABCC11
PMID: 16816140

Step 11: ABCB4 transports PC from plasma membrane to extracellular region
Inputs: PC [plasma membrane] + H2O [cytosol] + ATP [cytosol]
Outputs: PC [extracellular region] + ADP [cytosol] + Pi [cytosol]
Enzyme or catalyst: ABCB4 [plasma membrane], phospholipid transfer activity
Multidrug resistance protein 3 (ATP-binding cassette sub-family B member 4, ABCB4 aka MDR3) mediates the ATP-dependent export of organic anions and drugs from hepatocytes into the canalicular lumen in the presence of bile salts. ABCB4 is especially important for the export of phospholipids such as phosphatidylcholine (PC) from the plasma membrane of hepatocytes (Morita et al. 2007). Biliary phospholipids associate with bile salts and cholesterol in mixed micelles, thereby reducing the detergent activity and cytotoxicity of bile salts and preventing cholesterol crystallisation. Thus, ABCB4 plays a crucial role in bile formation and lipid homeostasis (Morita & Terada 2014).
Where:
  PC = 1,2-diacyl-sn-glycero-3-phosphocholine
PMID: 25133187, 17523162

Step 12: ABCF1 binds EIF2
Inputs: ABCF1 + MP
Outputs: ABCF1:EIF2S1:EIF2S2:EIF2S3
Takes place in: cytosol
ATP-binding cassette sub-family F member 1 (ABCF1 aka ABC50) is unlike most ABC proteins in that it does not possess membrane-spanning domains. ABCF1 interacts with eukaryotic initiation factor 2 complex (EIF2S1:EIF2S2:EIF2S3), a key player in translation initiation and control and in ribosome regulation. ABCF1 is predominantly located in the cytosol, whereas a smaller amount is also found in the nucleoplasm but not in the nucleolus. Knockout of ABCF1 impaired translation of both cap-dependent and cap-independent reporters, consistent with a positive role for ABCF1 in the function of the EIF2 complex (Paytubi et al. 2008, Paytubi et al. 2009).
Where:
  MP = complex of EIF2S3, EIF2S2, EIF2S1
  ABCF1:EIF2S1:EIF2S2:EIF2S3 = complex of ABCF1, MP
PMID: 19570978, 17894550

Step 13: ABCA4 mediates atRAL transport
Inputs: atRAL [photoreceptor disc membrane] + H2O [cytosol] + ATP [cytosol]
Outputs: atRAL [cytosol] + ADP [cytosol] + Pi [cytosol]
Enzyme or catalyst: ABCA4 [photoreceptor disc membrane], retinol transmembrane transporter activity
Rhodopsin (RHO) is localised to both the disc membrane and the plasma membrane of rod outer segments (ROS). All-trans-retinal (atRAL) released from rhodopsin during the bleaching process, needs to translocate to the cytosol for reduction to all-trans-retinol (atROL) via all-trans-retinol dehydrogenases. Although atRAL can diffuse through membranes unaided, there exists an ABC transporter on disc membranes which may facilitate the transport of excess atRAL. Retinal-specific ATP-binding cassette transporter (ABCA4, ABCR) is the only ABC transporter which mediates the transport of retinoids (Biswas & Biswas 2000). Studies using bovine ABCA4 demonstrates atRAL transport (Sun et al. 1999). Human ABCR was found to be identical to the ABC transporter linked to Stargardt's disease type 1 (STGD1, MIM:248200), a cause of macular degeneration in childhood (Nasonkin et al. 1998).
Where:
  atRAL = all-trans-retinal
PMID: 11123914, 9490294, 10075733
Follows, from another pathway: p-MII:SAG dissociates to p-RHO and SAG (in Inactivation, recovery and regulation of the phototransduction cascade)
Leads on, in another pathway, to: RDH8 reduces atRAL to atROL (in The canonical retinoid cycle in rods (twilight vision)); RDH12 reduces atRAL to atROL (in The canonical retinoid cycle in rods (twilight vision))

Step 14: ABCB9 transports peptides from cytosol to lysosomal lumen
Inputs: 23mer peptide [cytosol] + H2O [cytosol] + ATP [cytosol]
Outputs: 23mer peptide [lysosomal lumen] + ADP [cytosol] + Pi [cytosol]
Enzyme or catalyst: ABCB9 dimer [lysosomal membrane], ABC-type oligopeptide transporter activity (EC 7.4.2.6)
ATP-binding cassette sub-family B member 9 (ABCB9, aka lysosomal ABC transporter associated with antigen processing-like, TAPL) is a homodimeric ATP-dependent low affinity peptide transporter (Wolters et al. 2005), localised on the lysosomal membrane (Zhang et al. 2000). It is able to transport a broad spectrum of peptides (from 6mer up to at least 59mer peptides, optimum of 23mers) from the cytosol to the lysosomal lumen. ABCB9 favours positively charged, aromatic or hydrophobic residues in the N- and C-terminal positions whereas negatively charged residues and asparagine and methionine residues are not favoured (Wolters et al. 2005, Demirel et al. 2007, Zhao et al. 2008). The reaction described here shows the transport of the optimum 23mer peptide.
Where:
  ABCB9 dimer = complex of 2 ABCB9
PMID: 15863492, 17977821, 10748049, 18434309

Participating genes (sub-pathways included) (90): ABCA10, ABCA12, ABCA2, ABCA3, ABCA4, ABCA5, ABCA6, ABCA7, ABCA8, ABCA9, ABCB1, ABCB10, ABCB4, ABCB5, ABCB6, ABCB7, ABCB8, ABCB9, ABCC1, ABCC10, ABCC11, ABCC2, ABCC3, ABCC4, ABCC5, ABCC6, ABCC9, ABCD1, ABCD2, ABCD3, ABCF1, ABCG1, ABCG4, ABCG5, ABCG8, ADRM1, APOA1, CFTR, DERL1, DERL2, DERL3, EIF2S1, EIF2S2, EIF2S3, ERLEC1, ERLIN1, ERLIN2, KCNJ11, OS9, PEX19, PEX3, PSMA1, PSMA2, PSMA3, PSMA4, PSMA5, PSMA6, PSMA7, PSMB1, PSMB2, PSMB3, PSMB4, PSMB5, PSMB6, PSMB7, PSMC1, PSMC2, PSMC3, PSMC4, PSMC5, PSMC6, PSMD1, PSMD11, PSMD12, PSMD13, PSMD14, PSMD2, PSMD3, PSMD6, PSMD7, PSMD8, RNF185, RNF5, RPS27A, SEL1L, SEM1, UBA52, UBB, UBC, VCP